MNXR120369: reaction in the MetaNetX namespace

Reaction: 1,6-dihydro-beta-NADP + Acceptor = a reduced two electron carrier + NADP(+)
Not balanced or not checked.
Compounds:
- 1,6-dihydro-beta-NADP (MNXM162729; chebi:88139), C21H26N7O17P3, charge -4, SMILES NC(=O)C1=CN([C@@H]2O[C@H](COP(=O)([O-])OP(=O)([O-])OC[C@H]3O[C@@H](N4C=NC5=C4N=CN=C5N)[C@H](OP(=O)([O-])[O-])[C@@H]3O)[C@@H](O)[C@H]2O)CC=C1
- Acceptor (MNXM8975; keggC:C00028)
- a reduced two electron carrier (MNXM36; metacycM:Donor-H2), H4*, charge 0, SMILES [H][*]([H])([H])[H]
- NADP(+) (MNXM5; chebi:58349), C21H25N7O17P3, charge -3, SMILES NC(=O)C1=CC=C[N+]([C@@H]2O[C@H](COP(=O)([O-])OP(=O)([O-])OC[C@H]3O[C@@H](N4C=NC5=C4N=CN=C5N)[C@H](OP(=O)([O-])[O-])[C@@H]3O)[C@@H](O)[C@H]2O)=C1

The same reaction in each source database:
- MetaCyc RXN-16770: NADP+ + a reduced two electron carrier = 1,6-dihydro-beta-NADP + an oxidized electron carrier + H+
- ModelSEED rxn40556: NADP + Donor-H2 = H+ + Acceptor + 1,6-dihydro-beta-NADP
